Oncogenic (deregulated) intracellular signaling pathways in germinal center B cell-like (GCB) diffuse large B-cell lymphoma (DLBCL)
Novel drug targets for personalized precision medicine in relapsed/refractory diffuse large B-cell lymphoma: a comprehensive review. Rosalba Camicia, et al. Mol Cancer. 2015;14:207. PMC4676894, F2

Oncogenic (deregulated) intracellular signaling pathways in germinal center B cell-like (GCB) diffuse large B-cell lymphoma (DLBCL). Germinal center B cell-like diffuse large B-cell lymphoma (GCB-DLBCL) are characterized by the inactivation or loss of the phosphatase and tensin homologue (PTEN) and S1PR2-Gα13-ARHGEF1 signaling pathways, which both negatively modulate GC B cell migration and phosphatidylinositol-3-kinase (PI3K) signaling [, –, , ]. In addition, activating mutations of the histone methyltransferase EZH2 (enhancer of zeste homologue 2) and master regulator of the GCB phenotype promote epigenetic changes that, at least partly, cooperate with the B-cell lymphoma 2 (BCL2) and BCL6 to mediate lymphomagenesis in GCB-DLBCL [, ]. A subset of GCB-DLBCL is characterized by translocations affecting the c-MYC and/or the BCL2 loci [, , ]. These translocations lead to constitutive activation of c-MYC and the anti-apoptotic BCL2 protein and to a malignant transformation by preventing terminal differentiation or blocking apoptosis. The different colors that are used in the figure indicate molecules that belong to a specific pathway and/or lead to a specific outcome. Adapted from REF: [, , , ]. Information for this figure was gleaned from the following references: [, , , –, , , , , –, , , , , , , –, , , , , –, –, , , , , –, –, , ]. Abbreviations: S1PR2 sphingosine-1-phosphate receptor-2, Gα13 (GNA13) heterotrimeric G protein alpha 13, ARHGEF1 Rho guanine nucleotide exchange factor (GEF) 1, PI3K phosphoinositide 3-kinase, mTORC1 mammalian target of rapamycin (mTOR) complex 1, BCL6 B cell lymphoma protein 6, BCL2 B cell lymphoma protein 2, EZH2 enhancer of zeste homologue 2

Automatic matches of the figure's words to Homo sapiens gene names (unchecked): S1PR2, CD2, P2RY8, CD58, BCL6, PTEN, RHO, EZH2, BCL2
